Ortholog: propionate kinase
KEGG ortholog K00932
Symbol: tdcD
EC: 2.7.2.15

Reactions catalysed:
* ATP + Propanoate <=> ADP + Propanoyl phosphate (R01353)

Pathways:
* Propanoate metabolism (map00640)
* Metabolic pathways (map01100)

Functional classification:
* Enzymes > 2. Transferases > 2.7  Transferring phosphorus-containing groups > 2.7.2  Phosphotransferases with a carboxy group as acceptor > 2.7.2.15  propionate kinase

Genes in model organisms:
* Escherichia coli K-12 MG1655: tdcD

Cross-references:
* COG: COG0282
* GO: 0008980

References:
* Hesslinger C et al. Novel keto acid formate-lyase and propionate kinase enzymes are components of an anaerobic pathway in Escherichia coli that degrades L-threonine to propionate. Mol Microbiol 27:477-92 (1998) PMID:9484901
